Regulated operon: appDFABC
Species: Bacillus subtilis 168
Database: DBTBS 4.1

Genes
Genes Synonyms Direction Genome position Function COG ID
appD
+ 1211477..1212463 COG0444EP
appF
+ 1212460..1213449 COG4608E
appA
+ 1212845..1214476 oligopeptide ABC transporter (oligopeptide-binding protein)
 
appB
+ 1215243..1216193 COG0601EP
appC
+ 1216210..1217121 COG1173EP

Operon evidence: Genome analysis
Reference: Koide A & Hoch JA (1994)

Promoters

Binding factor Regulation Location Absolute position Binding seq.(cis-element) Experimental evidence
Hpr Negative ND ND ND Koide A, et al. (1999): DB OV

Terminator

Terminator sequence Absolute position Position from stop codon Free energy [kcal/mol] Downstream of
AAAAAGCAGGTCTCCTTTAGTCAGAAAATATACAAAGAGATCTGCTTTTTATGATTCTTA
     >>>>>>>>>>>>>>>>          <<<<<<<<<<<<<<
1217168..1217207
47..86
-14.9
appC
